MNXR165001: reaction in the MetaNetX namespace

Reaction: aldehydo-2-deoxy-D-ribose + guanine = 2'-deoxyguanosine + H2O
Mass and charge balanced.
Compounds:
- aldehydo-2-deoxy-D-ribose (MNXM1371288; chebi:28816), C5H10O4, charge 0, SMILES O=CC[C@H](O)[C@H](O)CO
- guanine (MNXM733114; chebi:16235), C5H5N5O, charge 0, SMILES NC1=NC2=C(N=CN2)C(=O)N1
- 2'-deoxyguanosine (MNXM647; chebi:17172), C10H13N5O4, charge 0, SMILES NC1=NC2=C(N=CN2[C@H]2C[C@H](O)[C@@H](CO)O2)C(=O)N1
- H2O (WATER; mnx:WATER), H2O, charge 0, SMILES [H]O[H]
EC numbers: 3.2.2.M2

The same reaction in each source database:
- MetaCyc RXN-20659: 2'-deoxyguanosine + H2O => guanine + 2-deoxy-D-ribose
